Left side:
- alpha-D-mannose 6-phosphate [α-D-mannose 6-phosphate(2−)]: CHEBI:60332; formula C6H11O9P, charge -2; SMILES O=P([O-])([O-])OC[C@H]1O[C@H](O)[C@@H](O)[C@@H](O)[C@@H]1O
Right side:
- beta-D-mannose 6-phosphate [β-D-mannopyranose 6-phosphate(2−)]: CHEBI:234465; formula C6H11O9P, charge -2; SMILES O=P([O-])([O-])OC[C@H]1O[C@@H](O)[C@@H](O)[C@@H](O)[C@@H]1O
Reaction SMILES (left to right): O=P([O-])([O-])OC[C@H]1O[C@H](O)[C@@H](O)[C@@H](O)[C@@H]1O>>O=P([O-])([O-])OC[C@H]1O[C@@H](O)[C@@H](O)[C@@H](O)[C@@H]1O
Status: approved, chemically balanced.

Enzymes curated in Swiss-Prot (20 proteins, 19 organisms):
- Saccharomyces cerevisiae (strain ATCC 204508 / S288c) (Baker's yeast): PGI1, Glucose-6-phosphate isomerase (P12709; physiological direction left-to-right and right-to-left; experimental; PMID:4570473); YMR099C, Glucose-6-phosphate 1-epimerase (Q03161; experimental; PMID:16857670)
- Agaricus bisporus (White button mushroom): gpi1, Glucose-6-phosphate isomerase (Q711G1; physiological direction left-to-right and right-to-left; by similarity)
- Aspergillus oryzae (strain ATCC 42149 / RIB 40) (Yellow koji mold): pgiA, Glucose-6-phosphate isomerase (Q9HGZ2; physiological direction left-to-right and right-to-left; by similarity)
- Bos taurus (Bovine): GPI, Glucose-6-phosphate isomerase (Q3ZBD7; physiological direction left-to-right and right-to-left; by similarity)
- Candida albicans (strain SC5314 / ATCC MYA-2876) (Yeast): PGI1, Glucose-6-phosphate isomerase (P83780; physiological direction left-to-right and right-to-left; by similarity)
- Candida glabrata (strain ATCC 2001 / BCRC 20586 / JCM 3761 / NBRC 0622 / NRRL Y-65 / CBS 138) (Yeast) (Nakaseomyces glabratus): PGI1, Glucose-6-phosphate isomerase (Q6FRW1; physiological direction left-to-right and right-to-left; by similarity)
- Cricetulus griseus (Chinese hamster) (Cricetulus barabensis griseus): GPI, Glucose-6-phosphate isomerase (P50309; physiological direction left-to-right and right-to-left; by similarity)
- Encephalitozoon cuniculi (strain GB-M1) (Microsporidian parasite): ECU05_0650, Glucose-6-phosphate isomerase (Q8SRY1; physiological direction left-to-right and right-to-left; by similarity)
- Eremothecium gossypii (strain ATCC 10895 / CBS 109.51 / FGSC 9923 / NRRL Y-1056) (Yeast) (Ashbya gossypii): PGI1, Glucose-6-phosphate isomerase (Q758L0; physiological direction left-to-right and right-to-left; by similarity)
- Homo sapiens (Human): GPI, Glucose-6-phosphate isomerase (P06744; physiological direction left-to-right and right-to-left; by similarity)
- Kluyveromyces lactis (strain ATCC 8585 / CBS 2359 / DSM 70799 / NBRC 1267 / NRRL Y-1140 / WM37) (Yeast) (Candida sphaerica): RAG2, Glucose-6-phosphate isomerase (P12341; physiological direction left-to-right and right-to-left; by similarity)
- Macaca fascicularis (Crab-eating macaque) (Cynomolgus monkey): GPI, Glucose-6-phosphate isomerase (Q4R591; physiological direction left-to-right and right-to-left; by similarity)
- Mus musculus (Mouse): Gpi, Glucose-6-phosphate isomerase (P06745; physiological direction left-to-right and right-to-left; by similarity)
- Neurospora crassa (strain ATCC 24698 / 74-OR23-1A / CBS 708.71 / DSM 1257 / FGSC 987): pgi-1, Glucose-6-phosphate isomerase (Q7S986; physiological direction left-to-right and right-to-left; by similarity)
- Oryctolagus cuniculus (Rabbit): GPI, Glucose-6-phosphate isomerase (Q9N1E2; physiological direction left-to-right and right-to-left; by similarity)
- Pongo abelii (Sumatran orangutan) (Pongo pygmaeus abelii): GPI, Glucose-6-phosphate isomerase (Q5R4E3; physiological direction left-to-right and right-to-left; by similarity)
- Rattus norvegicus (Rat): Gpi, Glucose-6-phosphate isomerase (Q6P6V0; physiological direction left-to-right and right-to-left; by similarity)
- Schizosaccharomyces pombe (strain 972 / ATCC 24843) (Fission yeast): pgi1, Glucose-6-phosphate isomerase (P78917; physiological direction left-to-right and right-to-left; by similarity)
- Sus scrofa (Pig): GPI, Glucose-6-phosphate isomerase (P08059; physiological direction left-to-right and right-to-left; by similarity)

Literature: PMID:16857670, PMID:4570473

These participants make up RHEA:85583: alpha-D-mannose 6-phosphate = beta-D-mannose 6-phosphate
Cross-references: MetaCyc RXN-14815
